LGALS2 (lectin, galactoside-binding, soluble, 2)
Signalling relations curated in SPIKE. Organism: Homo sapiens.

Interacts with: LTA [PMID 15129282]; TUBA1A [PMID 15129282]